S-(2-chloroethyl)glutathione
Homo sapiens, Comparative Toxicogenomics Database, MeSH C046570

S-(2-chloroethyl)glutathione results in increased mutagenesis of gene:
- TP53 (PMID 14715658)

Interactions in context:
- [S-(2-chloroethyl)glutathione results in increased mutagenesis of TP53 gene] which results in decreased activity of TP53 protein (PMID 14715658, 14715658)

Effects on cell and tissue processes:
- S-(2-chloroethyl)glutathione results in increased DNA alkylation (PMID 14715658)
